Acot2 (MGI:MGI:2159605)
GO-CAM causal activity model. Organism: Mus musculus.

Annotated activities:
- Acot2 has fatty acyl-CoA hydrolase activity [author statement supported by traceable reference: PMID 10567408]
- Acot2 acts causally upstream of or within acyl-CoA metabolic process [author statement supported by traceable reference: PMID 10567408]
Other statements:
- Acot2 (located in mitochondrion (part of brain)) [high throughput direct assay: PMID 14651853]
- Acot2 (located in mitochondrion (part of heart)) [high throughput direct assay: PMID 14651853]
- Acot2 (located in mitochondrion (part of liver)) [high throughput direct assay: PMID 14651853]
- Acot2 (located in mitochondrion (part of metanephros)) [high throughput direct assay: PMID 14651853]
- Acot2 (located in mitochondrion) [high throughput direct assay: PMID 18614015]